Ortholog: hydroperoxide lyase
KEGG ortholog K10528
Symbol: HPL, CYP74B24
EC: 4.1.2.-

## Reactions catalysed
* 9(S)-HPOT <=> 9-Oxononanoic acid + 3,6-Nonadienal (R07868)
* 13(S)-HPOT <=> 12-Oxo-9(Z)-dodecenoic acid + 3-Hexenal (R07870)

## Pathways
* alpha-Linolenic acid metabolism (map00592)
* Biosynthesis of secondary metabolites (map01110)

## Functional classification
* KEGG Orthology (KO) > Brite Hierarchies > Protein families: metabolism > Cytochrome P450
* Cytochrome P450 > Cytochrome P450, plant type > CYP74 family

## Genes in model organisms
* Oryza sativa japonica (Japanese rice): 4328040

## References
* Ono E et al. CYP74B24 is the 13-hydroperoxide lyase involved in biosynthesis of green leaf volatiles in tea (Camellia sinensis). Plant Physiol Biochem 98:112-8 (2016) PMID:26686283 [CYP74B24]
